MNXR131848: unspecific monooxygenase

Reaction: ethanol + 4-acetamidophenol + NADP(+) + H2O = N-(4-ethoxyphenyl)acetamide + O2 + NADPH
Not balanced or not checked.
EC numbers: 1.14.14; 1.14.14.1 (unspecific monooxygenase); 1.14.14.25 (cholesterol 24-hydroxylase)

The same reaction in each source database:
- SABIO-RK 13211: H+ + NADPH + O2 + Phenacetin = H2O + Ethanol + NADP+ + Acetaminophen
